AMP biosynthesis via de novo pathway in Citrobacter koseri (strain ATCC BAA-895 / CDC 4225-83 / SGSC4696)

Class: Purine metabolism

Sub-pathway: AMP from IMP
Step 1 of 2: Adenylosuccinate synthetase, gene purA (CKO_03657), UniProt A8AMM3, EC 6.3.4.4
  IMP + L-aspartate + GTP = N(6)-(1,2-dicarboxyethyl)-AMP + GDP + phosphate + 2 H(+) [RHEA:15753]
  Cofactors: Mg(2+)
  Location: Cytoplasm
  Evidence for the pathway: by sequence model
